# KLHL12 (kelch like family member 12)

Organism: Homo sapiens
Source: UbiBrowser, known E3 ligase substrates

E3 family: BTB_3

Substrates (9):
- ADAR (adenosine deaminase RNA specific): PMID 16547521
- CCNB1 (cyclin B1): PMID 22199232
- DRD4 (dopamine receptor D4): In previous studies, we identified KLHL12 as a novel interaction partner of the dopamine D4 receptor that functions as an adaptor in a Cullin3-based E3 ubiquitin ligase complex to target the receptor for ubiquitination; PMID 20100572
- DVL3 (dishevelled segment polarity protein 3): PMID 22199232
- KHSRP (KH-type splicing regulatory protein): PMID 27899653, 32032490
- LNPK (lunapark, ER junction formation factor): PMID 32433973
- PEF1 (penta-EF-hand domain containing 1): PMID 22199232
- SEC31A (SEC31 homolog A, COPII component): PMID 22358839
- SEC31B (SEC31 homolog B, COPII component): PMID 22358839
